Apigenin <=> Isovitexin
KEGG reaction R06825

Equation:
Apigenin <=> Isovitexin

Compounds:
Apigenin (C01477, C15H10O5)
Isovitexin (C01714, C21H20O10)

Substrate-product pairs:
Apigenin / Isovitexin (RC01587)

Pathways:
Flavone and flavonol biosynthesis (map00944)

Comment:
enzyme not yet characterized
